Myo-inositol degradation into acetyl-CoA in Bacillus velezensis (strain DSM 23117 / BGSC 10A6 / LMG 26770 / FZB42) (Bacillus amyloliquefaciens subsp. plantarum)

Class: Polyol metabolism

Member: Inosose isomerase, gene iolI (RBAM_036700), UniProt A7ZAH3, EC 5.3.99.11
  scyllo-inosose = scyllo-inosine [RHEA:25776]
  Cofactors: a divalent metal cation
  Function: Involved in the reversible interconverion of 2-keto-myo-inositol (2KMI, inosose or 2,4,6/3,5-pentahydroxycyclohexanone) to 1-keto-D-chiro-inositol (1KDCI or 2,3,5/4,6-pentahydroxycyclohexanone).

Sub-pathway: acetyl-CoA from myo-inositol
Step 1 of 7: Inositol 2-dehydrogenase/D-chiro-inositol 3-dehydrogenase, gene iolG (RBAM_036720), UniProt A7ZAH5, EC 1.1.1.18, 1.1.1.369
  myo-inositol + NAD(+) = scyllo-inosose + NADH + H(+) [RHEA:16949]
  1D-chiro-inositol + NAD(+) = scyllo-inosine + NADH + H(+) [RHEA:25832]
  Evidence for the pathway: by sequence model
Step 2 of 7: Inosose dehydratase, gene iolE (RBAM_036740), UniProt A7ZAH7, EC 4.2.1.44
  scyllo-inosose = 3D-3,5/4-trihydroxycyclohexane-1,2-dione + H2O [RHEA:14065]
  Cofactors: glutathione, Co(2+), Mn(2+)
  Evidence for the pathway: by sequence model
Step 3 of 7: 3D-(3,5/4)-trihydroxycyclohexane-1,2-dione hydrolase, gene iolD (RBAM_036750), UniProt A7ZAH8, EC 3.7.1.22
  3D-3,5/4-trihydroxycyclohexane-1,2-dione + H2O = 5-deoxy-D-glucuronate + H(+) [RHEA:25836]
  Cofactors: Mg(2+), thiamine diphosphate
  Function: Involved in the cleavage of the C1-C2 bond of 3D-(3,5/4)-trihydroxycyclohexane-1,2-dione (THcHDO) to yield 5-deoxy-glucuronate (5DG).
  Evidence for the pathway: by sequence model
Step 4 of 7: 5-deoxy-glucuronate isomerase, gene iolB (RBAM_036770), UniProt A7ZAI0, EC 5.3.1.30
  5-deoxy-D-glucuronate = 5-dehydro-2-deoxy-D-gluconate [RHEA:25840]
  Function: Involved in the isomerization of 5-deoxy-glucuronate (5DG) to 5-dehydro-2-deoxy-D-gluconate (DKG or 2-deoxy-5-keto-D-gluconate).
  Evidence for the pathway: by sequence model
Step 5 of 7: 5-dehydro-2-deoxygluconokinase, gene iolC (RBAM_036760), UniProt A7ZAH9, EC 2.7.1.92
  5-dehydro-2-deoxy-D-gluconate + ATP = 6-phospho-5-dehydro-2-deoxy-D-gluconate + ADP + H(+) [RHEA:13497]
  Function: Catalyzes the phosphorylation of 5-dehydro-2-deoxy-D-gluconate (2-deoxy-5-keto-D-gluconate or DKG) to 6-phospho-5-dehydro-2-deoxy-D-gluconate (DKGP).
  Evidence for the pathway: by sequence model
Step 6 of 7: 6-phospho-5-dehydro-2-deoxy-D-gluconate aldolase, gene iolJ (RBAM_036690), UniProt A7ZAH2, EC 4.1.2.29
  6-phospho-5-dehydro-2-deoxy-D-gluconate = 3-oxopropanoate + dihydroxyacetone phosphate [RHEA:13177]
  Cofactors: Zn(2+)
  Function: Produces dihydroxyacetone phosphate (DHAP or glycerone phosphate) and malonic semialdehyde (MSA or 3-oxopropanoate) from 6-phospho-5-dehydro-2-deoxy-D-gluconate (DKGP).
Step 7 of 7: Malonate-semialdehyde dehydrogenase, gene iolA (RBAM_036780), UniProt A7ZAI1, EC 1.2.1.27
  3-oxopropanoate + NAD(+) + CoA + H2O => hydrogencarbonate + acetyl-CoA + NADH + H(+) [RHEA:76615]
  2-methyl-3-oxopropanoate + NAD(+) + CoA + H2O => propanoyl-CoA + hydrogencarbonate + NADH + H(+) [RHEA:20804]
  Evidence for the pathway: by sequence model
